Purine and Pyrimidine Biosynthesis in Shigella sonnei Ss046
Subsystem of iSSON_1240, a genome-scale metabolic model of Shigella sonnei Ss046. It holds 26 reactions and 22 genes.

1. Phosphoribosylaminoimidazole carboxylase (mutase rxn) (AIRC3), EC 5.4.99.18
   5-amino-1-(5-phospho-D-ribosyl)imidazole-4-carboxylate ⇌ 5-phosphoribosyl-5-carboxyaminoimidazole  (cytosol)
   Genes: purE
   Rhea 13194, 13196; KEGG R07405; MetaNetX MNXR95645

2. Aspartate carbamoyltransferase (ASPCT), EC 2.1.3.2
   L-Aspartate + Carbamoyl phosphate → N-Carbamoyl-L-aspartate + H+ + Phosphate  (cytosol)
   Genes: (pyrI and pyrB) or pyrB
   Rhea 20015, 20014; KEGG R01397; MetaNetX MNXR96080

3. Dihydroorotase (DHORTS), EC 3.5.2.3
   (S)-Dihydroorotate + H2O ⇌ N-Carbamoyl-L-aspartate + H+  (cytosol)
   Genes: pyrC
   Rhea 24296, 24298; KEGG R01993; MetaNetX MNXR97428

4. Dihydoorotic acid dehydrogenase (quinone8) (DHORD2)
   (S)-Dihydroorotate + Ubiquinone-8 → Orotate + Ubiquinol-8  (cytosol)
   Genes: pyrD
   Rhea 28689, 28688; MetaNetX MNXR97418

5. Orotate phosphoribosyltransferase (ORPT), EC 2.4.2.10
   Orotidine 5'-phosphate + Diphosphate ⇌ Orotate + 5-Phospho-alpha-D-ribose 1-diphosphate  (cytosol)
   Genes: pyrE
   Rhea 10381, 10383; KEGG R01870; MetaNetX MNXR102231

6. Glutamine phosphoribosyldiphosphate amidotransferase (GLUPRT), EC 2.4.2.14
   L-Glutamine + H2O + 5-Phospho-alpha-D-ribose 1-diphosphate → L-Glutamate + Diphosphate + 5-Phospho-beta-D-ribosylamine  (cytosol)
   Genes: purF
   Rhea 14905, 14908; KEGG R01072; MetaNetX MNXR100287

7. Phosphoribosylglycinamide synthase (PRAGSr), EC 6.3.4.13
   ATP + Glycine + 5-Phospho-beta-D-ribosylamine ⇌ ADP + N1-(5-Phospho-D-ribosyl)glycinamide + H+ + Phosphate  (cytosol)
   Genes: purD
   KEGG R04144; MetaNetX MNXR103139

8. Phosphoribosylglycinamide formyltransferase (GARFT), EC 2.1.2.2
   10-Formyltetrahydrofolate + N1-(5-Phospho-D-ribosyl)glycinamide ⇌ N2-Formyl-N1-(5-phospho-D-ribosyl)glycinamide + H+ + 5,6,7,8-Tetrahydrofolate  (cytosol)
   Genes: purN
   Rhea 15053, 15054; KEGG R04325; MetaNetX MNXR99623

9. Phosphoribosylformylglycinamidine synthase (PRFGS), EC 6.3.5.3
   ATP + N2-Formyl-N1-(5-phospho-D-ribosyl)glycinamide + L-Glutamine + H2O → ADP + 2-(Formamido)-N1-(5-phospho-D-ribosyl)acetamidine + L-Glutamate + H+ + Phosphate  (cytosol)
   Genes: purL
   Rhea 17132, 17129; MetaNetX MNXR138721

10. Phosphoribosylaminoimidazole synthase (PRAIS), EC 6.3.3.1
   ATP + 2-(Formamido)-N1-(5-phospho-D-ribosyl)acetamidine → ADP + 5-amino-1-(5-phospho-D-ribosyl)imidazole + 2 H+ + Phosphate  (cytosol)
   Genes: purM
   Rhea 23033, 23032; MetaNetX MNXR138720

11. Phosphoribosylaminoimidazole carboxylase (AIRC2), EC 6.3.4.18
   5-amino-1-(5-phospho-D-ribosyl)imidazole + ATP + Bicarbonate → 5-phosphoribosyl-5-carboxyaminoimidazole + ADP + H+ + Phosphate  (cytosol)
   Genes: purK
   Rhea 19318, 19320; MetaNetX MNXR95644

12. Phosphoribosylaminoimidazolecarboxamide formyltransferase (AICART), EC 2.1.2.3
   10-Formyltetrahydrofolate + 5-Amino-1-(5-Phospho-D-ribosyl)imidazole-4-carboxamide ⇌ 5-Formamido-1-(5-phospho-D-ribosyl)imidazole-4-carboxamide + 5,6,7,8-Tetrahydrofolate  (cytosol)
   Genes: purH
   Rhea 22192, 22193; KEGG R04560; MetaNetX MNXR95639

13. IMP cyclohydrolase (IMPC), EC 2.1.2.3, 3.5.4.10
   H2O + IMP ⇌ 5-Formamido-1-(5-phospho-D-ribosyl)imidazole-4-carboxamide  (cytosol)
   Genes: purH
   Rhea 18446, 18445; KEGG R01127; MetaNetX MNXR100783

14. GAR transformylase-T (GART), EC 2.1.2.-
   ATP + Formate + N1-(5-Phospho-D-ribosyl)glycinamide → ADP + N2-Formyl-N1-(5-phospho-D-ribosyl)glycinamide + H+ + Phosphate  (cytosol)
   Genes: purT
   Rhea 24830, 24832; KEGG R06974; MetaNetX MNXR100042

15. Dihydroorotic acid (menaquinone-8) (DHORD5)
   (S)-Dihydroorotate + Menaquinone 8 → Menaquinol 8 + Orotate  (cytosol)
   Genes: pyrD
   Rhea 29200, 29201; MetaNetX MNXR97421

16. CTP synthase (glutamine) (CTPS2), EC 6.3.4.2
   ATP + L-Glutamine + H2O + UTP → ADP + CTP + L-Glutamate + 2 H+ + Phosphate  (cytosol)
   Genes: pyrG
   Rhea 26427, 26429; KEGG R00573; MetaNetX MNXR96945

17. Orotidine-5'-phosphate decarboxylase (OMPDC), EC 4.1.1.23
   H+ + Orotidine 5'-phosphate → CO2 + UMP  (cytosol)
   Genes: pyrF
   Rhea 11597, 11599; KEGG R00965; MetaNetX MNXR102190

18. Phosphoribosylaminoimidazolesuccinocarboxamide synthase (PRASCSi_copy1), EC 6.3.2.6
   5-amino-1-(5-phospho-D-ribosyl)imidazole-4-carboxylate + L-Aspartate + ATP → (S)-2-[5-Amino-1-(5-phospho-D-ribosyl)imidazole-4-carboxamido]succinate + ADP + H+ + Phosphate  (cytosol)
   Genes: purC
   Rhea 22631, 22628; KEGG R04591; MetaNetX MNXR108987

19. Adenylosuccinate lyase (ADSL2r), EC 4.3.2.2
   (S)-2-[5-Amino-1-(5-phospho-D-ribosyl)imidazole-4-carboxamido]succinate ⇌ 5-Amino-1-(5-Phospho-D-ribosyl)imidazole-4-carboxamide + Fumarate  (cytosol)
   Genes: purB
   Rhea 23920, 23923; KEGG R04559; MetaNetX MNXR108966

20. Adenylsuccinate lyase (ADSL1r), EC 4.3.2.2
   N6-(1,2-Dicarboxyethyl)-AMP ⇌ AMP + Fumarate  (cytosol)
   Genes: purB
   Rhea 16854, 16853; KEGG R01083; MetaNetX MNXR95493

21. Fumarate dependent DHORD (DHORDfum), EC 1.3.98.1
   (S)-Dihydroorotate + Fumarate → Orotate + Succinate  (cytosol)
   Rhea 30059, 30060; KEGG R01867; MetaNetX MNXR97425

22. Phosphoribosylaminoimidazolesuccinocarboxamide synthase (PRASCSi_copy2), EC 6.3.2.6
   5-amino-1-(5-phospho-D-ribosyl)imidazole-4-carboxylate + L-Aspartate + ATP ⇌ (S)-2-[5-Amino-1-(5-phospho-D-ribosyl)imidazole-4-carboxamido]succinate + ADP + H+ + Phosphate  (cytosol)
   Genes: purC
   Rhea 22631, 22628; KEGG R04591; MetaNetX MNXR108987

23. Adenylosuccinate synthase (ADSS), EC 6.3.4.4
   L-Aspartate + GTP + IMP → N6-(1,2-Dicarboxyethyl)-AMP + GDP + 2 H+ + Phosphate  (cytosol)
   Genes: purA
   Rhea 15755, 15756; KEGG R01135; MetaNetX MNXR95495

24. GMP reductase (GMPR), EC 1.7.1.7
   GMP + 2 H+ + NADPH → IMP + NADP+ + Ammonium  (cytosol)
   Genes: guaC
   Rhea 17186, 17188; KEGG R01134; MetaNetX MNXR100382

25. IMP dehydrogenase (IMPD), EC 1.1.1.205
   H2O + IMP + NAD+ → H+ + NADH + Xanthosine 5'-phosphate  (cytosol)
   Genes: guaB
   Rhea 11711, 11710; KEGG R01130; MetaNetX MNXR100830

26. GMP synthase (GMPS2), EC 6.3.5.2
   ATP + L-Glutamine + H2O + Xanthosine 5'-phosphate → AMP + L-Glutamate + GMP + 2 H+ + Diphosphate  (cytosol)
   Genes: guaA
   Rhea 11680, 11682; KEGG R01231; MetaNetX MNXR100384

Genes: purB, purA, purH, purK, purE, pyrI, pyrB, pyrD, pyrC, pyrG, guaC, guaA, purF, guaB, purN, purT, pyrF, pyrE, purD, purM, purC, purL